Cholesterol biosynthesis II (via 24,25-dihydrolanosterol)

Organism: Oryza sativa
Source: Plant Reactome R-OSA-1119286; GO: obsolete cholesterol biosynthetic process via 24,25-dihydrolanosterol (GO:0033488)

cholesterol biosynthesis II (via 24,25-dihydrolanosterol)
Developed by Gramene.org
Evidence (PubMed): 19139393, 23788733

Parent pathway: Fatty acid and lipid metabolism

Steps in order:

1. Farnesyl-diphosphate farnesyltransferase
Inputs: FAPP
Outputs: PPi + PSQPP
Compartment: cytosol
Catalysed by: Squalene synthase, obsolete farnesyl-diphosphate farnesyltransferase activity (EC 2.5.1.21)
Trans, trans,farnesyl diphosphate is converted into presqualene diphosphate by enzymatic activity of squalene synthase.
Where:
  FAPP = 2-trans,6-trans-farnesyl diphosphate(3-)
  PSQPP = presqualene diphosphate
  Squalene synthase = any of squalene synthetase (LOC_OS07G10130.1) (Os07g0200700), squalene synthetase (LOC_OS03G59040.1)
Leads to: step 2

2. presqualene diphosphate+NAD(P)H->squalene+NAD(P)++diphosphate
Inputs: PSQPP + NAD(P)H
Outputs: SQNE + NAD(P)+ + PPi
Compartment: cytosol
Catalysed by: Squalene synthase, obsolete farnesyl-diphosphate farnesyltransferase activity (EC 2.5.1.21)
Presqualene diphosphate is converted into squalene by enzymatic activity of squalene synthase.
Where:
  NAD(P)H = any of NADH, NADPH
  SQNE = squalene
  NAD(P)+ = any of NAD+, NADP+
Leads to: step 3
Leads on, in another pathway, to: Squalene monooxygenase (in Sterol biosynthesis)

3. squalene+NADPH+O2->(S)-2,3-Epoxysqualene+NADP++H2O
Inputs: SQNE + NADPH + O2
Outputs: SQOX + NADP+ + H2O
Compartment: cytosol
Squalene is converted into (S)-2,3-Epoxysqualene by enzymatic activity of an unknown gene product.
Where:
  SQOX = (S)-2,3-epoxysqualene
Leads to: step 4

4. Lanosterol synthase
Inputs: SQOX
Outputs: Lanosterol
Compartment: cytosol
(S)-2,3-Epoxysqualene is converted into lanosterol by enzymatic activity of an unknown gene product.
Leads to: step 5
Leads on, in another pathway, to: lanosterol+NADPH+O2->4,4-dimethyl-14alpha-hydroxymethyl-5alpha-cholesta-8,24-dien-3beta-ol+NADP++H2O (in Cholesterol biosynthesis III (via desmosterol))

5. lanosterol+NADPH->24,25-dihydrolanosterol+NADP+
Inputs: NADPH [cytosol] + Lanosterol [cytosol]
Outputs: 24,25-dhLAN [endoplasmic reticulum membrane] + NADP+ [cytosol]
Lanosterol is converted into 24,25-dihydrolanosterol by enzymatic activity of an unknown gene product.
Where:
  24,25-dhLAN = 24,25-dihydrolanosterol
Leads to: step 6

6. 24,25-dihydrolanosterol+O2+NADPH->4,4-dimethyl-14alpha-hydroxymethyl-5alpha-cholesta-8-en-3beta-ol+H2O+NADP+
Inputs: 24,25-dhLAN [endoplasmic reticulum membrane] + O2 [cytosol] + NADPH [cytosol]
Outputs: 4,4-dimethyl-14alpha-hydroxymethyl-5alpha-cholesta-8-en-3beta-ol [cytosol] + H2O [cytosol] + NADP+ [cytosol]
24,25-dihydrolanosterol is converted into 4,4-dimethyl-14alpha-hydroxymethyl-5alpha-cholesta-8-en-3beta-ol by enzymatic activity of an unknown gene product.
Leads to: step 7

7. 4,4-dimethyl-14alpha-hydroxymethyl-5alpha-cholesta-8-en-3beta-ol+O2+NADPH->4,4-dimethyl-14alpha-formyl-5alpha-cholesta-8-en-3beta-ol+H2O+NADP+
Inputs: 4,4-dimethyl-14alpha-hydroxymethyl-5alpha-cholesta-8-en-3beta-ol + O2 + NADPH
Outputs: 4,4-dimethyl-14alpha-formyl-5alpha-cholesta-8-en-3beta-ol + H2O + NADP+
Compartment: cytosol
4,4-dimethyl-14alpha-hydroxymethyl-5alpha-cholesta-8-en-3beta-ol is converted into 4,4-dimethyl-14alpha-formyl-5alpha-cholesta-8-en-3beta-ol by enzymatic activity of an unknown gene product.
Leads to: step 8

8. 4,4-dimethyl-14alpha-formyl-5alpha-cholesta-8-en-3beta-ol+O2+NADPH->4,4-dimethyl-5-alpha-cholesta-8,14-dien-3-beta-ol+formate+H2O+NADP+
Inputs: 4,4-dimethyl-14alpha-formyl-5alpha-cholesta-8-en-3beta-ol + O2 + NADPH
Outputs: 4,4-dimethyl-5-alpha-cholesta-8,14-dien-3-beta-ol + HCOOH + H2O + NADP+
Compartment: cytosol
4,4-dimethyl-14alpha-formyl-5alpha-cholesta-8-en-3beta-ol is converted into 4,4-dimethyl-5-alpha-cholesta-8,14-dien-3-beta-ol by enzymatic activity of an unknown gene product.
Where:
  HCOOH = formate
Leads to: step 9

9. 4,4-dimethyl-5-alpha-cholesta-8,14-dien-3-beta-ol+NADPH->4,4-dimethyl-5alpha-cholesta-8-en-3-beta-ol+NADP+
Inputs: 4,4-dimethyl-5-alpha-cholesta-8,14-dien-3-beta-ol + NADPH
Outputs: 4,4-dimethyl-5alpha-cholesta-8-en-3-beta-ol + NADP+
Compartment: cytosol
4,4-dimethyl-5 alpha-cholesta-8,14-dien-3-beta-ol is converted into 4,4-dimethyl-5-alpha-cholesta-8-en-3-beta-ol by enzymatic activity of an unknown gene product.
Leads to: step 10

10. 4,4-dimethyl-5alpha-cholesta-8-en-3-beta-ol+O2+NAD(P)H->4alpha-hydroxymethyl-4beta-methyl-5alpha-cholesta-8-en-3beta-ol+H2O+NAD(P)+
Inputs: 4,4-dimethyl-5alpha-cholesta-8-en-3-beta-ol + O2 + NAD(P)H
Outputs: 4alpha-hydroxymethyl-4beta-methyl-5alpha-cholesta-8-en-3beta-ol + H2O + NAD(P)+
Compartment: cytosol
Catalysed by: Methylsterol monooxygenase, C-4 methylsterol oxidase activity (EC 1.14.18.9)
4,4-dimethyl-5-alpha-cholesta-8-en-3-beta-ol is converted into 4alpha-hydroxymethyl-4beta-methyl-5alpha-cholesta-8-en-3beta-ol by enzymatic activity of methylsterol monooxygenase.
Where:
  Methylsterol monooxygenase = any of fatty acid hydroxylase (LOC_OS11G48020.1) (GL1-11), fatty acid hydroxylase (LOC_OS07G01150.1) (GL1-8)
Leads to: step 11

11. 4alpha-hydroxymethyl-4beta-methyl-5alpha-cholesta-8-en-3beta-ol+O2+NAD(P)H->4alpha-formyl-4beta-methyl-5alpha-cholesta-8-en-3beta-ol+H2O+NAD(P)+
Inputs: 4alpha-hydroxymethyl-4beta-methyl-5alpha-cholesta-8-en-3beta-ol + O2 + NAD(P)H
Outputs: 4alpha-formyl-4beta-methyl-5alpha-cholesta-8-en-3beta-ol + H2O + NAD(P)+
Compartment: cytosol
Catalysed by: Methylsterol monooxygenase, C-4 methylsterol oxidase activity (EC 1.14.18.9)
4alpha-hydroxymethyl-4beta-methyl-5alpha-cholesta-8-en-3beta-ol is converted into 4alpha-formyl-4beta-methyl-5alpha-cholesta-8-en-3beta-ol by enzymatic activity of an methylsterol monooxydenase.
Leads to: step 12

12. 4alpha-formyl-4beta-methyl-5alpha-cholesta-8-en-3beta-ol+O2+NAD(P)H->4alpha-carboxy-4beta-methyl-5alpha-cholesta-8-en-3beta-ol+H2O+NAD(P)+
Inputs: 4alpha-formyl-4beta-methyl-5alpha-cholesta-8-en-3beta-ol + O2 + NAD(P)H
Outputs: 4alpha-carboxy-4beta-methyl-5alpha-cholesta-8-en-3beta-ol + H2O + NAD(P)+
Compartment: cytosol
Catalysed by: Methylsterol monooxygenase, C-4 methylsterol oxidase activity (EC 1.14.18.9)
4alpha-formyl-4beta-methyl-5alpha-cholesta-8-en-3beta-ol is converted into 4alpha-carboxy-4beta-methyl-5alpha-cholesta-8-en-3beta-ol by enzymatic activity of methylsterol monooxygenase.
Leads to: step 13

13. 4alpha-carboxy-4beta-methyl-5alpha-cholesta-8-en-3beta-ol+NAD(P)+->4alpha-methyl-5alpha-cholesta-8-en-3-one+NAD(P)H+CO2
Inputs: 4alpha-carboxy-4beta-methyl-5alpha-cholesta-8-en-3beta-ol + NAD(P)+
Outputs: 4alpha-methyl-5alpha-cholesta-8-en-3-one + CO2 + NAD(P)H
Compartment: cytosol
4alpha-carboxy-4beta-methyl-5alpha-cholesta-8-en-3beta-ol is ocnverted into 4alpha-methyl-5alpha-cholesta-8-en-3beta-one by enzymatic activity of an unknown gene product.
Leads to: step 14

14. 4alpha-methyl-5alpha-cholesta-8-en-3-one+NADPH->4alpha-methyl-cholesta-8-enol+NADP+
Inputs: 4alpha-methyl-5alpha-cholesta-8-en-3-one + NADPH
Outputs: 4alpha-methyl-cholesta-8-enol + NADP+
Compartment: cytosol
4alpha-methyl-5alpha-cholesta-8-en-3beta-one is converted into 4alpha-methyl-cholesta-8-enol by enzymatic activity of an unknown gene product.
Leads to: step 15

15. 4alpha-methyl-cholesta-8-enol+O2+NAD(P)H->4alpha-hydroxymethyl-5alpha-cholesta-8-en-3beta-ol+H2O+NAD(P)+
Inputs: 4alpha-methyl-cholesta-8-enol + O2 + NAD(P)H
Outputs: 4alpha-hydroxymethyl-5alpha-cholesta-8-en-3beta-ol + H2O + NAD(P)+
Compartment: cytosol
Catalysed by: Methylsterol monooxygenase, C-4 methylsterol oxidase activity (EC 1.14.18.9)
4alpha-methyl-cholesta-8-enol is converted into 4alpha-hydroxymethyl-5alpha-cholesta-8-en-3beta-ol by enzymatic activity of methylsterol monooxygenase.
Leads to: step 16

16. 4alpha-hydroxymethyl-5alpha-cholesta-8-en-3beta-ol+O2+NAD(P)H->4alpha-formyl-5alpha-cholesta-8-en-3beta-ol+H2O+NAD(P)+
Inputs: 4alpha-hydroxymethyl-5alpha-cholesta-8-en-3beta-ol + O2 + NAD(P)H
Outputs: 4alpha-formyl-5alpha-cholesta-8-en-3beta-ol + H2O + NAD(P)+
Compartment: cytosol
Catalysed by: Methylsterol monooxygenase, C-4 methylsterol oxidase activity (EC 1.14.18.9)
4alpha-hydroxymethyl-5alpha-cholesta-8-en-3beta-ol is converted into 4alpha-formyl-5alpha-cholesta-8-en-3beta-ol by enzymatic activity of methylsterol monooxygenase.
Leads to: step 17

17. 4alpha-formyl-5alpha-cholesta-8-en-3beta-ol+O2+NAD(P)H->4alpha-carboxy-5alpha-cholesta-8-en-3beta-ol+H2O+NAD(P)+
Inputs: 4alpha-formyl-5alpha-cholesta-8-en-3beta-ol + O2 + NAD(P)H
Outputs: 4alpha-carboxy-5alpha-cholesta-8-en-3beta-ol + H2O + NAD(P)+
Compartment: cytosol
Catalysed by: Methylsterol monooxygenase, C-4 methylsterol oxidase activity (EC 1.14.18.9)
4alpha-formyl-5alpha-cholesta-8-en-3beta-ol is converted into 4alpha-carboxy-5alpha-cholesta-8-en-3beta-ol by enzymatic activity of methylsterol monooxygenase.
Leads to: step 18

18. 4alpha-carboxy-5alpha-cholesta-8-en-3beta-ol+NAD(P)+->5alpha-cholesta-8-en-3-one+CO2+NAD(P)H
Inputs: 4alpha-carboxy-5alpha-cholesta-8-en-3beta-ol + NAD(P)+
Outputs: 5alpha-cholesta-8-en-3-one + CO2 + NAD(P)H
Compartment: cytosol
4alpha-carboxy-5alpha-cholesta-8-en-3beta-ol is converted into 5alpha-cholesta-8-en-3one by enzymatic activity of an unknown gene product.
Leads to: step 19

19. 5alpha-cholesta-8-en-3-one+NADPH->zymostenol+NADP+
Inputs: 5alpha-cholesta-8-en-3-one + NADPH
Outputs: ZSOL + NADP+
Compartment: cytosol
5alpha-cholesta-8-en-3-one is converted into zymostenol by enzymatic activity of an unknown gene product.
Where:
  ZSOL = zymosterol
Leads to: step 20

20. zymostenol->lathosterol
Inputs: ZSOL
Outputs: lathosterol
Compartment: cytosol
Catalysed by: 3-beta-hydroxysteroid-Delta-isomerase (LOC_OS01G01369.1) (Os01g0103600), cholestenol delta-isomerase activity (EC 5.3.3.5)
Zymostenol is converted into lathosterol by enzymatic activity of Cholestenol Delta-isomerase.
Where:
  lathosterol = 5alpha-cholest-7-en-3beta-ol
Leads to: step 21

21. lathosterol+NAD(P)H+O2->7-dehydro-cholesterol+NAD(P)++H2O
Inputs: lathosterol + NAD(P)H + O2
Outputs: 7-dehydrocholesterol + NAD(P)+ + H2O
Compartment: cytosol
Lathosterol is converted into 7-dehydro-cholesterol by enzymatic activity of an unknown gene product.
Where:
  7-dehydrocholesterol = cholesta-5,7-dien-3beta-ol
Follows, from another pathway: 5alpha-cholesta-7,24-dien-3beta-ol+NADPH->lathosterol+NADP+ (in Cholesterol biosynthesis I)
Leads to: step 22

22. 7-dehydro-cholesterol+NADPH->cholesterol+NADP+
Inputs: 7-dehydrocholesterol + NADPH
Outputs: CHOL + NADP+
Compartment: cytosol
7-dehydro-cholesterol is converted into cholesterol by enzymatic activity of an unknown gene product.
Where:
  CHOL = cholesterol

Members (5): GL1-11, GL1-8, LOC_OS03G59040, Os01g0103600, Os07g0200700